iUMN146_1321: Valine, Leucine, and Isoleucine Metabolism
Organism: Escherichia coli UM146
16 reactions and 15 genes.

reaction | equation | compartment | EC | gene rule | PMID
Dihydroxy-acid dehydratase (2,3-dihydroxy-3-methylbutanoate) | (R)-2,3-Dihydroxy-3-methylbutanoate → 3-Methyl-2-oxobutanoate + H2O | cytosol | 4.2.1.9 | UM146_19000 | -
2-isopropylmalate synthase | 3-Methyl-2-oxobutanoate + Acetyl-CoA + H2O → 3-Carboxy-3-hydroxy-4-methylpentanoate + Coenzyme A + H+ | cytosol | 2.3.3.13 | UM146_23165 | -
2-isopropylmalate hydratase | 2-Isopropylmaleate + H2O ⇌ 3-Carboxy-3-hydroxy-4-methylpentanoate | cytosol | 4.2.1.33 | leuD [UM146_23150] and UM146_23155 | -
Valine transaminase | 2-Oxoglutarate + L-Valine ⇌ 3-Methyl-2-oxobutanoate + L-Glutamate | cytosol | 2.6.1.42, 2.6.1.6 | UM146_18995 | -
Valine-pyruvate aminotransferase | 3-Methyl-2-oxobutanoate + L-Alanine ⇌ Pyruvate + L-Valine | cytosol | 2.6.1.66 | avtA [UM146_18030] | -
2-aceto-2-hydroxybutanoate synthase | 2-Oxobutanoate + H+ + Pyruvate → (S)-2-Aceto-2-hydroxybutanoate + CO2 | cytosol | 2.2.1.6 | (UM146_18560 and UM146_18565) or (UM146_23175 and ilvH [UM146_23180]) | -
Ketol-acid reductoisomerase (2-Acetolactate) | (S)-2-Aceto-2-hydroxybutanoate + H+ + Nicotinamide adenine dinucleotide phosphate - reduced ⇌ (R)-2,3-Dihydroxy-3-methylpentanoate + Nicotinamide adenine dinucleotide phosphate | cytosol | 1.1.1.86 | UM146_19015 | -
Dihydroxy-acid dehydratase (2,3-dihydroxy-3-methylpentanoate) | (R)-2,3-Dihydroxy-3-methylpentanoate → (S)-3-Methyl-2-oxopentanoate + H2O | cytosol | 4.2.1.9 | UM146_19000 | -
Isoleucine transaminase | 2-Oxoglutarate + L-Isoleucine ⇌ (S)-3-Methyl-2-oxopentanoate + L-Glutamate | cytosol | 2.6.1.42 | UM146_18995 | -
Leucine transaminase (irreversible) | 4-Methyl-2-oxopentanoate + L-Glutamate → 2-Oxoglutarate + L-Leucine | cytosol | 2.6.1.42, 2.6.1.6, 2.6.1.67 | UM146_18995 or UM146_20410 | -
Acetolactate synthase | H+ + 2 Pyruvate → (S)-2-Acetolactate + CO2 | cytosol | 2.2.1.6 | (UM146_18560 and UM146_18565) or (UM146_23175 and ilvH [UM146_23180]) | -
Ketol-acid reductoisomerase (2,3-dihydroxy-3-methylbutanoate) | (R)-2,3-Dihydroxy-3-methylbutanoate + Nicotinamide adenine dinucleotide phosphate ⇌ (S)-2-Acetolactate + H+ + Nicotinamide adenine dinucleotide phosphate - reduced | cytosol | 1.1.1.86, 1.1.1.383 | UM146_19015 | -
3-isopropylmalate dehydrogenase | 3-Carboxy-2-hydroxy-4-methylpentanoate + Nicotinamide adenine dinucleotide → 3-Carboxy-4-methyl-2-oxopentanoate + H+ + Nicotinamide adenine dinucleotide - reduced | cytosol | 1.1.1.85 | UM146_23160 | -
2-Oxo-4-methyl-3-carboxypentanoate decarboxylation | 3-Carboxy-4-methyl-2-oxopentanoate + H+ → 4-Methyl-2-oxopentanoate + CO2 | cytosol | 1.1.1.85 | none (spontaneous) | -
3-isopropylmalate dehydratase | 3-Carboxy-2-hydroxy-4-methylpentanoate ⇌ 2-Isopropylmaleate + H2O | cytosol | 4.2.1.33 | leuD [UM146_23150] and UM146_23155 | -
L-threonine deaminase | L-Threonine → 2-Oxobutanoate + Ammonium | cytosol | 4.3.1.19 | UM146_00745 or UM146_19005 | -

Genes: UM146_18560, UM146_18565, UM146_23175, ilvH, UM146_19000, UM146_18995, UM146_23160, UM146_20410, leuD, UM146_23155, UM146_23165, UM146_19015, UM146_00745, UM146_19005, avtA